An enzyme

[Reaction]
- CTP + 1L-myo-inositol 1-phosphate = diphosphate + CDP-1L-myo-inositol

[Reactions in KEGG]
- CTP + 1D-myo-Inositol 3-phosphate <=> Diphosphate + CDP-1L-myo-inositol (R09669)

[Substrates]
- CTP; 1L-myo-inositol 1-phosphate

[Products]
- diphosphate; CDP-1L-myo-inositol

[Pathways]
- Inositol phosphate metabolism (map00562)
- Metabolic pathways (map01100)

Name of this enzyme: 1L-myo-inositol 1-phosphate cytidylyltransferase
EC 2.7.7.74
Class: Transferases > Transferring phosphorus-containing groups > Nucleotidyltransferases
Systematic name: CTP:1L-myo-inositol 1-phosphate cytidylyltransferase
Also called: CTP:inositol-1-phosphate cytidylyltransferase (bifunctional CTP:inositol-1-phosphate cytidylyltransferase/CDP-inositol:inositol-1-phosphate transferase (IPCT/DIPPS)); IPCT (bifunctional CTP:inositol-1-phosphate cytidylyltransferase/CDP-inositol:inositol-1-phosphate transferase (IPCT/DIPPS)); L-myo-inositol-1-phosphate cytidylyltransferase

[Comment]
- In many organisms this activity is catalysed by a bifunctional enzyme. The cytidylyltransferase domain of the bifunctional EC 2.7.7.74/EC 2.7.8.34 (CTP:inositol-1-phosphate cytidylyltransferase/CDP-inositol:inositol-1-phosphate transferase) is absolutely specific for CTP and 1L-myo-inositol 1-phosphate. The enzyme is involved in biosynthesis of bis(1L-myo-inositol) 1,3'-phosphate, a widespread organic solute in microorganisms adapted to hot environments.

[Orthologs]
- 1L-myo-inositol 1-phosphate cytidylyltransferase (ipct, K07281)
- 1L-myo-inositol 1-phosphate cytidylyltransferase / CDP-L-myo-inositol myo-inositolphosphotransferase (K23992)

[History]
- EC 2.7.7.74 created 2011

[References]
- Rodrigues MV et al. Bifunctional CTP:inositol-1-phosphate cytidylyltransferase/CDP-inositol:inositol-1-phosphate transferase, the key enzyme for di-myo-inositol-phosphate synthesis in several (hyper)thermophiles. J Bacteriol 189:5405-12 (2007) PMID:17526717
